A KEGG ortholog group

Pathways
  Proteasome (map03050)
  Antigen processing and presentation (map04612)

Functional classification
  KEGG Orthology (KO) > Brite Hierarchies > Protein families: genetic information processing > Proteasome
  Proteasome > Eukaryotic proteasome > Regulatory particles > PA28 (11S REG)

Name of this ortholog: proteasome activator subunit 2 (PA28 beta)
KEGG ortholog K06697
Symbol: PSME2

Genes in model organisms
  Homo sapiens (human): PSME2
  Mus musculus (house mouse): Psme2, Psme2b
  Rattus norvegicus (rat): 100362709, Psme2
  Danio rerio (zebrafish): psme2

Cross-references
  GO: 0008538

References
  Min L et al. N-alpha-acetyltransferase 10 protein is a negative regulator of 28S proteasome through interaction with PA28beta. FEBS Lett 587:1630-7 (2013) doi:10.1016/j.febslet.2013.04.016
